MNXR181472: alcohol dehydrogenase [NAD(P)+]

Reaction: 5-triacontenal (MNXM38304) + NADPH (MNXM738702) = NADP(+) (MNXM5) + triacontan-1-ol (MNXM87692)
Not balanced or not checked.
Compounds:
- 5-triacontenal (MNXM38304; metacycM:CPD-7914), C30H58O, charge 0, SMILES CCCCCCCCCCCCCCCCCCCCCCCC/C=C/CCCC=O
- NADPH (MNXM738702; chebi:57783), C21H26N7O17P3, charge -4, SMILES NC(=O)C1=CN([C@@H]2O[C@H](COP(=O)([O-])OP(=O)([O-])OC[C@H]3O[C@@H](N4C=NC5=C4N=CN=C5N)[C@H](OP(=O)([O-])[O-])[C@@H]3O)[C@@H](O)[C@H]2O)C=CC1
- NADP(+) (MNXM5; chebi:58349), C21H25N7O17P3, charge -3, SMILES NC(=O)C1=CC=C[N+]([C@@H]2O[C@H](COP(=O)([O-])OP(=O)([O-])OC[C@H]3O[C@@H](N4C=NC5=C4N=CN=C5N)[C@H](OP(=O)([O-])[O-])[C@@H]3O)[C@@H](O)[C@H]2O)=C1
- triacontan-1-ol (MNXM87692; chebi:28409), C30H62O, charge 0, SMILES CCCCCCCCCCCCCCCCCCCCCCCCCCCCCCO
EC numbers: 1.1.1.71 (alcohol dehydrogenase [NAD(P)(+)])

The same reaction in each source database:
- ModelSEED rxn36145 (alcohol dehydrogenase [NAD(P)+]; ALCOHOL-DEHYDROGENASE-NADP+-RXN.c.metaexp.CPD-7877_CPD-7914_NADP_NADPH; alcohol dehydrogenase [NAD(P)]; alcohol:NAD(P)+ oxidoreductase; aldehyde reductase (NADPH/NADH); retinal reductase): NADP + 1-Triacontanol = NADPH + 3 H+ + 5-triacontenal
